Caption: Roles of malyl-CoA/β-methylmalyl-CoA lyase and malyl-CoA thioesterase in different pathways. The reactions of malyl-CoA/β-methylmalyl-CoA lyase and malyl-CoA thioesterase in different pathways are highlighted in red and blue, respectively. (A) Acetate assimilation via the ethylmalonyl-CoA pathway (EMPW) in Rhodobacter sphaeroides (, -). (B) CO2 fixation via the 3-hydroxypropionate cycle in the phototrophic bacterium Chloroflexus aurantiacus (modified from reference ). Here, malyl-CoA/β-methylmalyl-CoA lyase also catalyzes the hydrolysis of citramalyl-CoA into acetyl-CoA and pyruvate, the final CO2 assimilation product (). (C) C1 assimilation via the serine cycle and reactions of the ethylmalonyl-CoA pathway (EMPW) in Methylobacterium extorquens AM1 (modified from references and ). (D) C2 assimilation via the ethylmalonyl-CoA pathway in M. extorquens (modified from reference ).
Paper: The Apparent Malate Synthase Activity of Rhodobacter sphaeroides Is Due to Two Paralogous Enzymes, (3S)-Malyl-Coenzyme A (CoA)/β-Methylmalyl-CoA Lyase and (3S)- Malyl-CoA Thioesterase . Tobias J. Erb, et al. J Bacteriol. 2010 Mar;192(5):1249-1258. PMC2820834, FIG. 5
Pathway figure: Roles of malyl-CoA/Beta-methylmalyl-CoA lyase and malyl-CoA thioesterase in different pathways
